MNXR100318: Sn-Glycerol 2-phosphate transport via ABC system (periplasm)

Reaction: H(+) [side 1] + glycerol 2-phosphate [side 1] + ADP [side 1] + phosphate [side 1] = glycerol 2-phosphate [side 2] + ATP [side 1] + H2O [side 1]
Mass and charge balanced. Transport between compartments.
Compounds:
- H(+) (MNXM1; mnx:PROTON), H, charge 1, SMILES [H+]
- glycerol 2-phosphate (MNXM2527; chebi:58083), C3H7O6P, charge -2, SMILES O=P([O-])([O-])OC(CO)CO
- ADP (MNXM40333; chebi:456216), C10H12N5O10P2, charge -3, SMILES NC1=NC=NC2=C1N=CN2[C@@H]1O[C@H](COP(=O)([O-])OP(=O)([O-])[O-])[C@@H](O)[C@H]1O
- phosphate (MNXM9; chebi:43474), HO4P, charge -2, SMILES [H]OP(=O)([O-])[O-]
- ATP (MNXM3; chebi:30616), C10H12N5O13P3, charge -4, SMILES NC1=NC=NC2=C1N=CN2[C@@H]1O[C@H](COP(=O)([O-])OP(=O)([O-])OP(=O)([O-])[O-])[C@@H](O)[C@H]1O
- H2O (WATER; mnx:WATER), H2O, charge 0, SMILES [H]O[H]

The same reaction in each source database:
- BiGG GLYC2Pabcpp (Sn-Glycerol 2-phosphate transport via ABC system (periplasm)): ADP C10H12N5O10P2 [cytosol] + Glycerol 2-phosphate [cytosol] + H+ [cytosol] + Phosphate [cytosol] = ATP C10H12N5O13P3 [cytosol] + H2O H2O [cytosol] + Glycerol 2-phosphate [periplasm]
- ModelSEED rxn29217 (TRANS-RXN0-477.cp): H2O [inside] + ATP [inside] + Glycerol 2-phosphate [outside] = ADP [inside] + Phosphate [inside] + H+ [inside] + Glycerol 2-phosphate [inside]
